Pathway: dTMP biosynthesis via salvage pathway
Organism: Shigella dysenteriae serotype 1 (strain Sd197)

Class: Pyrimidine metabolism

Sub-pathway: dTMP from thymine
Step 1 of 2: Thymidine phosphorylase, gene deoA (SDY_4642), UniProt Q327L4, EC 2.4.2.4
  thymidine + phosphate = 2-deoxy-alpha-D-ribose 1-phosphate + thymine [RHEA:16037]
  Evidence for the pathway: by sequence model
